A KEGG ortholog group

## Pathways
* Hippo signaling pathway - fly (map04391)
* Hippo signaling pathway - multiple species (map04392)

The ortholog described above: protein expanded
KEGG ortholog K16683
Symbol: EX

## Genes in model organisms
* Drosophila melanogaster (fruit fly): ex

## References
* Boedigheimer M and Laughon A. Expanded: a gene involved in the control of cell proliferation in imaginal discs. Development 118:1291-301 (1993) PMID:8269855
* Yu J et al. Kibra functions as a tumor suppressor protein that regulates Hippo signaling in conjunction with Merlin and Expanded. Dev Cell 18:288-99 (2010) PMID:20159598
